Pathway figure: Hsp70 in signal transduction pathways
Paper: Heat shock proteins and kidney disease: perspectives of HSP therapy. Natalia Chebotareva, et al. Cell Stress Chaperones. 2017 May;22(3):319-343. PMC5425374, F2
Candidate Homo sapiens genes, from OCR of the figure and alias matching: TRAF6, SMAD2, SMAD3, SMAD7, SMAD4

Caption: The role of Hsp70 in signal transduction pathways. a Role of Hsp70 in signal transduction pathways of NF-κB. Intracellular HSP70 may also involve in preserving I-κB complex by interacting with IKK (Uchinami et al. ). HSP70 forms a complex with IκBα, attenuating NF-κB activity. HSP70 might bind IκBα to prevent its phosphorylation by IκB kinase, or HSP70 might inhibit IκB kinase directly, thereby inhibiting the degradation of I-κB and the subsequent activation of the NF-κB pathway (Shimizu et al. ). NF-κB activation induced by various stimuli is mediated by members of the TNF receptor-associated factor (TRAF) adapter family (le Luong et al. ). Intracellular HSP70 was demonstrated to inhibit NF-κB activation by binding TRAF6 via the TRAF-C domain and preventing its ubiquitination, thus resulting in inhibition of inflammatory mediator production (Cao et al. ). b Role of Hsp70 in signal transduction pathways of TGF signaling. HSP70 inhibits TGF-β signal by Smad-dependent and Smad-independent pathways. Upon TGFβ stimulation, Smad2 and Smad3 are phosphorylated by the activated TGFβ type I receptor kinase, forming a stable complex with Smad 4 in cytoplasm and then accumulating in the nucleus to regulate transcription of target genes. Moreover, in renal cells, TGF-beta direct or via TRAF6 stimulates rapid phosphorylation of the TGF-beta-activated kinase (TAK)1 and TAK1-binding protein, in turn activating MKK, which appears to function upstream of JNK and p38 (Schnaper et al. ). In contrast, Smad7 inhibits the TGFβ receptor type I-dependent Smad2/3 activation. Intracellular HSP70 interrupting Smad2/3 protein phosphorylation and its nuclear translocation and accumulation increases Smad7 protein expression, binds TRAF6, and reduces the phosphorylation of JNK and p38 MAPK, providing a protective effect (Zhou et al. ). c Role of Hsp70 in stress kinases (MAPK) signal transduction. The relative extent of MAPK activities, including JNK, p38, and ERK, has been proposed to determine cell fate after injury. Hsp70 downregulates also the activation of stress kinases (JNK and p38), and suppresses activation of caspases in renal cells (Suzuki et al. ) The activity of the MEK/ERK pathway that is upregulated by HSP70 may be relevant to renal protection. HSP70 provides most of the protective effects by activation of Raf, MEK, and ERK phosphorylation and cell survival (Wang et al. , Park et al. ). Abbreviations: TGF-β transforming growth factor beta, MAPK mitogen-activated protein kinase, JNK c-Jun N-terminal kinase, ERK extracellular signal-regulated kinases, MEK MKK–mitogen-activated protein kinase kinase, MKKK mitogen-activated protein kinase kinase kinase, Raf a family of serine/threonine-specific protein kinases
